Deisopropylatrazine (cpd03964) in ModelSEED biochemistry

formula C5H8ClN5, charge 0, mass 173.0; SMILES CCNc1nc(N)nc(Cl)n1; InChIKey IVENSCMCQBJAKW-UHFFFAOYSA-N

Synonyms: 2-chloro-4-ethylamino-6-amino-s-triazine; CEAT; deethylsimazine

KEGG C06556; MetaCyc CPD-805

Formed in:
- O2 + 2 Atrazine => 2 Acetone + 2 Deisopropylatrazine (rxn03850, EC 1.14.15.-)
- Deisopropylhydroxyatrazine => H2O + Deisopropylatrazine (rxn03857, EC 3.8.1.-)
- O2 + 2 H+ + Atrazine => H2O + Acetone + Deisopropylatrazine (rxn20726)
- O2 + 2 H+ + Simazine => H2O + Acetaldehyde + Deisopropylatrazine (rxn25241)
- O2 + Atrazine + Donor-H2 <=> H2O + Acetone + Deisopropylatrazine + Acceptor (rxn41953)
- O2 + Simazine + Donor-H2 <=> H2O + Acetaldehyde + Deisopropylatrazine + Acceptor (rxn43911)
Consumed in:
- O2 + 2 Deisopropylatrazine => 2 Acetaldehyde + 2 Deisopropyldeethylatrazine (rxn03853, EC 1.14.15.-)
- H2O + Deisopropylatrazine <=> H+ + Cl- + Deisopropylhydroxyatrazine (rxn06935, EC 3.8.1.-)